Organism: Homo sapiens
Source: GO Intercell, mainclass

Members (33):
AHCYL1, ARF6, BLOC1S6, CALM1, CEP290, CFTR, CHP1, EZR, ICAM1, KCNB1, MSN, PLEK, PPFIA3, RAB11A, RAB7A, RAB8A, RALB, RIMS2, ROCK1, SNX3, STX1A, STX2, STX3, STX4, STX7, STXBP1, STXBP2, STXBP3, TPRG1L, VAMP3, VAMP8, VCAM1, VTI1B

Category: membrane docking